Organism: Escherichia coli K-12 MG1655
EC: 1.17.4.1
General function: Involved in oxidoreductase activity
Specific function: Provides the precursors necessary for DNA synthesis. Catalyzes the biosynthesis of deoxyribonucleotides from the corresponding ribonucleotides. R2 contains the tyrosyl radical required for catalysis

Reactions
dADP + Thioredoxin disulfide + Water <=> Thioredoxin + ADP
dUDP + Thioredoxin disulfide + Water <=> Thioredoxin + Uridine 5'-diphosphate
dGDP + Thioredoxin disulfide + Water <=> Guanosine diphosphate + Thioredoxin
dCDP + Thioredoxin disulfide + Water <=> Thioredoxin + CDP
2'-Deoxyribonucleoside diphosphate + Thioredoxin disulfide + Water <=> Ribonucleoside diphosphate + Thioredoxin
Guanosine diphosphate + reduced thioredoxin => oxidized thioredoxin + Water + dGDP
Adenosine diphosphate + reduced thioredoxin + ADP <=> Water + oxidized thioredoxin + dADP
CDP + reduced thioredoxin => Water + oxidized thioredoxin + dCDP
ADP + Reduced Thioredoxin => dADP + Water + Oxidized Thioredoxin
Guanosine diphosphate + Reduced Thioredoxin => dGDP + Water + Oxidized Thioredoxin
CDP + Reduced Thioredoxin => dCDP + Water + Oxidized Thioredoxin
Reduced Thioredoxin + Uridine 5'-diphosphate => dUDP + Water + Oxidized Thioredoxin

Metabolites
ADP; CDP; dADP; dCDP; dGDP; dUDP; Guanosine diphosphate; Thioredoxin; Uridine 5'-diphosphate; Water

Gene Ontology
Function: binding; catalytic activity; cation binding; ion binding; metal ion binding; oxidoreductase activity; oxidoreductase activity, acting on CH or CH2 groups; oxidoreductase activity, acting on CH or CH2 groups, disulfide as acceptor; ribonucleoside-diphosphate reductase activity; transition metal ion binding
Process: cellular nitrogen compound metabolic process; deoxyribonucleoside diphosphate metabolic process; metabolic process; nitrogen compound metabolic process; nucleobase, nucleoside and nucleotide metabolic process; nucleobase, nucleoside, nucleotide and nucleic acid metabolic process; nucleoside diphosphate metabolic process; nucleoside phosphate metabolic process; nucleotide metabolic process; oxidation reduction

References
PMID 9278503, PMID 6087316, PMID 9309223, PMID 16738553, PMID 11315567, PMID 9692970, PMID 8805591, PMID 8331655, PMID 2190093, PMID 3511029, PMID 9558317, PMID 9205837

Protein: Ribonucleoside-diphosphate reductase 1 subunit beta (nrdB, b2235, UniProt P69924); also called Protein B2, Protein R2, Ribonucleotide reductase 1